Type: complex
Organism: Homo sapiens

Curated causal relations that act on it:
- RALGAPA1 (Ral GTPase-activating protein subunit alpha-1) is a component of [this complex].
  Evidence (PMID 21148297; Mus musculus, 3T3-L1 cell): Here we report the identification and characterization of a Ral GAP complex (RGC) that mediates the activation of RalA downstream of the PI 3-kinase/Akt pathway. The complex is composed of an RGC1 regulatory subunit and an RGC2 catalytic subunit (previously identified as AS250) that directly stimulates the guanosine triphosphate hydrolysis of RalA.
- RALGAPB (Ral GTPase-activating protein subunit beta) is a component of [this complex].
  Evidence (PMID 21148297; Mus musculus, 3T3-L1 cell): Here we report the identification and characterization of a Ral GAP complex (RGC) that mediates the activation of RalA downstream of the PI 3-kinase/Akt pathway. The complex is composed of an RGC1 regulatory subunit and an RGC2 catalytic subunit (previously identified as AS250) that directly stimulates the guanosine triphosphate hydrolysis of RalA.

Regulated entity: RalGAP1
Identifier: SIGNOR-C468
Members: RALGAPA1, RALGAPB